MNXR192361: reaction in the MetaNetX namespace

Reaction: pheophorbide a + H2O = C-13(2)-carboxypyropheophorbide a + methanol
Mass and charge balanced.
Compounds:
- pheophorbide a (MNXM1108548; chebi:58687), C35H34N4O5, charge -2, SMILES C=CC1=C(C)/C2=C/C3=N/C(=C4\C5=C(C(=O)[C-]4C(=O)OC)C(C)=C(/C=C4\N=C(/C=C/1N2)C(C)=C4CC)N5)[C@@H](CCC(=O)[O-])[C@@H]3C
- H2O (WATER; mnx:WATER), H2O, charge 0, SMILES [H]O[H]
- C-13(2)-carboxypyropheophorbide a (MNXM1371496; chebi:58743), C34H32N4O5, charge -2, SMILES C=CC1=C(C)/C2=C/C3=N/C(=C4\C5=C(C(=O)[C@@H]4C(=O)[O-])C(C)=C(/C=C4\N=C(/C=C/1N2)C(C)=C4CC)N5)[C@@H](CCC(=O)[O-])[C@@H]3C
- methanol (MNXM729799; chebi:17790), CH4O, charge 0, SMILES [H]OC([H])([H])[H]

The same reaction in each source database:
- MetaCyc RXN-13938: pheophorbide a + H2O + H+ = C-132-carboxypyropheophorbide a + methanol
- Rhea 24776: pheophorbide a + H2O = C-13(2)-carboxypyropheophorbide a + methanol
